A glycan

Properties
- Mass: 502.4
- Composition: (Glc)2 (LSor)1

Name of this glycan: (Glc)2 (LSor)1
KEGG glycan G09471

Cross-references
- CCSD
- :
- 8389
